S1P2 receptor
Class: G protein-coupled receptor
Family: Lysophospholipid (S1P) receptors
Genes: human S1PR2; mouse S1pr2; rat S1pr2

Ligands:
- Endogenous: sphingosine 1-phosphate (agonist; pKd 7.6-7.7; human; PMID 10446161, 9988698)
- Endogenous: sphingosine 1-phosphate (agonist; pEC50 8.7; mouse; PMID 14732717)
- Endogenous: sphingosine 1-phosphate (agonist; pEC50 8.1-8.5; human; PMID 11705398, 17114004)
- Approved drug: ozanimod (agonist; pEC50 5.0; human; PMID 26990079)
- AUY954 (agonist; pEC50 4.7-5.0; mouse; PMID 17114004)
- CYM-5478 (agonist; pEC50 6.9; human; PMID 27080739)
- CYM5520 (agonist, selective; pEC50 6.3; human; PMID 23849205)
- S1P d20:1 (agonist, partial agonist; human; PMID 31944406)
- compound 43 [PMID: 26751273] (agonist; pEC50 4.5; human; PMID 26751273)
- fingolimod-phosphate (agonist; pEC50 7.5; human; Measured using an impedance-based assay system; PMID 25762025)
- JTE-013 (antagonist, selective; pIC50 7.8; human; PMID 12445827)
- JTE-013 (antagonist; pIC50 7.7-7.8; rat; PMID 12557151, 12445827)
- compound 16 [PMID: 26794040] (antagonist, selective; pIC50 8.1; human; PMID 26794040)

Rank order of potency: sphingosine 1-phosphate > dihydrosphingosine 1-phosphate (Human)
Rank order of potency: sphingosine 1-phosphate > dihydrosphingosine 1-phosphate (Mouse)
Rank order of potency: sphingosine 1-phosphate > dihydrosphingosine 1-phosphate (None)